# Oxolamine phosphate
KEGG drug D08317
Also called: Perebron (TN)

[Properties]
  Formula: C14H19N3O. xH3PO4

[Efficacy]
  Antitussive

[Classification]
  Anatomical Therapeutic Chemical (ATC) classification > R RESPIRATORY SYSTEM > R05 COUGH AND COLD PREPARATIONS > R05D COUGH SUPPRESSANTS, EXCL. COMBINATIONS WITH EXPECTORANTS > R05DB Other cough suppressants > R05DB07 Oxolamine

[Comment]
  ATC code: R05DB07
  Chemical structure group: DG01085

[Cross-references]
  CAS: 1949-19-5
  PubChem: 96025004
  LigandBox: D08317
  NIKKAJI: J220.070H
